Candidate Homo sapiens genes, from OCR of the figure and alias matching: MCHR2, NR1H3, ACD, CEBPA, ACACA

Caption: Proposed mechanism of SLT-mediated modulation on the lipid metabolism pathway and hepatic non-alcoholic fatty liver disease (NAFLD) in C57BL/6 mice. The significant effect, beneficial to health, of SLT on the prevention of fatty liver formation may occur through the inhibition of metabolic enzymes of the lipogenic and adipogenic pathway, but not of the lipid oxidative pathway.
Paper: Preventive Effect of Flavonol Derivatives Abundant Sanglan Tea on Long-Term High-Fat-Diet-Induced Obesity Complications in C57BL/6 Mice. Ponmari Guruvaiah, et al. Nutrients. 2018 Sep;10(9):1276. PMC6164069, F8
Pathway figure: Proposed mechanism of SLT-mediated modulation on the lipid metabolism pathway and hepatic non-alcoholic fatty liver disease (NAFLD) in C57BL/6 mice
